Reaction: (2R,3R)-tartrate (MNXM737997) [side 1] = (2R,3R)-tartrate (MNXM737997) [side 2]
Mass and charge balanced. Transport between compartments.
Compounds:
- (2R,3R)-tartrate (MNXM737997; chebi:30924), C4H4O6, charge -2, SMILES O=C([O-])[C@H](O)[C@@H](O)C(=O)[O-]

The same reaction in each source database:
- BiGG: L-tartrate [model boundary] = L-tartrate [extracellular]
- BiGG: L-tartrate [cytosol] = L-tartrate [extracellular]
- BiGG: L-tartrate [periplasm] = L-tartrate [extracellular]
- BiGG: L-tartrate [cytosol] = L-tartrate [periplasm]
- ModelSEED: Tartrate [inside] = Tartrate [outside]

Names: L-tartrate exchange; L-tartrate transport (transport mechanism unknown - evidence from biolog data); Tartrate transport via diffusion (extracellular to periplasm); Tartrate facilitated transport periplasm; TARTRtex; Tartrate transport via diffusion

Source identifiers: BiGG EX_tartr__L_e, BiGG TARTR_L_Et, BiGG TARTRtex, BiGG TARTRtpp, ModelSEED rxn09284
MetaNetX MNXR104724
